Reaction: N-octadecanoylsphinganine + CoA = octadecanoyl-CoA + sphinganine
Not balanced or not checked.
Compounds:
- N-octadecanoylsphinganine (MNXM1092862; biggM:dhcer_18)
- CoA (MNXM727276; chebi:57287), C21H32N7O16P3S, charge -4, SMILES CC(C)(COP(=O)([O-])OP(=O)([O-])OC[C@H]1O[C@@H](N2C=NC3=C2N=CN=C3N)[C@H](O)[C@@H]1OP(=O)([O-])[O-])[C@@H](O)C(=O)NCCC(=O)NCCS
- octadecanoyl-CoA (MNXM1104352; chebi:57394), C39H66N7O17P3S, charge -4, SMILES CCCCCCCCCCCCCCCCCC(=O)SCCNC(=O)CCNC(=O)[C@H](O)C(C)(C)COP(=O)([O-])OP(=O)([O-])OC[C@H]1O[C@@H](N2C=NC3=C2N=CN=C3N)[C@H](O)[C@@H]1OP(=O)([O-])[O-]
- sphinganine (MNXM733692; chebi:57817), C18H40NO2, charge 1, SMILES CCCCCCCCCCCCCCC[C@@H](O)[C@@H]([NH3+])CO

The same reaction in each source database:
- BiGG: Coenzyme A + H+ + N-octadecanoylsphinganine = Sphinganine C18H40NO2 + Octadecanoyl-coa

Names: Dihydroeramide synthase (Sphinganine:n-18C)

Source identifiers: BiGG DHCERS18_c
MetaNetX MNXR155785
